One subsystem of Ankrah2021 - Genome scale metabolic model of Drosophila gut microbe Acetobacter pomorum (BioModels MODEL2002040003), a genome-scale metabolic model of Acetobacter pomorum: 2 reactions and 1 gene.

1. Mannose-6-phosphate isomerase, EC 5.3.1.8
   D-Mannose 6-phosphate <-> D-Fructose 6-phosphate  (cytoplasm)
   Genes: ApDm4_2628

2. Phosphomannomutase, EC 5.4.2.8
   D-Mannose 6-phosphate <-> D-Mannose 1-phosphate  (cytoplasm)

Subsystem: GDP-Mannose Biosynthesis